Rassf2 (MGI:MGI:2442060)
GO-CAM causal activity model. Organism: Mus musculus.

Annotated activities:
- Rassf2 acts causally upstream of or within positive regulation of JNK cascade [sequence orthology: PMID 19962960]
- Rassf2 acts causally upstream of or within negative regulation of peptidyl-serine phosphorylation [sequence orthology: PMID 19962960]
- Rassf2 acts causally upstream of or within regulation of osteoclast differentiation [mutant phenotype: PMID 22227519]
- Rassf2 acts causally upstream of or within homeostasis of number of cells [mutant phenotype: PMID 22227519]
- Rassf2 acts causally upstream of or within regulation of non-canonical NF-kappaB signal transduction [mutant phenotype: PMID 22227519]
- Rassf2 acts causally upstream of or within skeletal system development (results in development of tibia) [mutant phenotype: PMID 22227519]
- Rassf2 acts causally upstream of or within regulation of osteoblast differentiation [mutant phenotype: PMID 22227519]
- Rassf2 acts causally upstream of or within positive regulation of protein autophosphorylation [sequence orthology: PMID 19962960]
- Rassf2 acts causally upstream of or within positive regulation of protein kinase activity [sequence orthology: PMID 19962960]
- Rassf2 acts causally upstream of or within positive regulation of apoptotic process [sequence orthology: PMID 19962960]
- Rassf2 acts causally upstream of or within negative regulation of non-canonical NF-kappaB signal transduction [mutant phenotype: PMID 22227519]
- Rassf2 acts causally upstream of or within canonical NF-kappaB signal transduction (part of epidermal growth factor receptor signaling pathway) [mutant phenotype: PMID 22227519]
- Rassf2 acts causally upstream of or within bone remodeling [mutant phenotype: PMID 22227519]
- Rassf2 acts causally upstream of or within ossification [mutant phenotype: PMID 22227519]
- Rassf2 has protein binding; input Ikbkb [physical interaction: PMID 22227519]
- Rassf2 has protein binding; input Chuk [physical interaction: PMID 22227519]
- Rassf2 has protein kinase activity [sequence orthology: PMID 19962960]
Other statements:
- Rassf2 (located in cytoplasm) [direct assay: PMID 22227519]
- Rassf2 (located in nucleus) [direct assay: PMID 22227519]
- Rassf2 (part of protein-containing complex) [sequence orthology: PMID 19962960]